MNXR145027: UDP-GlcNAc:N-acetyl-D-glucosaminyl diphosphodolichol N-acetyl-D-glucosaminyltransferase

Reaction: UDP (MNXM1102128) + N,N'-Diacetylchitobiosyldiphosphodolichol (MNXM738984) = UDP-N-acetyl-alpha-D-glucosamine (MNXM1104529) + N-Acetyl-D-glucosaminyldiphosphodolichol (MNXM727424)
Not balanced or not checked.
EC numbers: 2.4.1.141 (N-acetylglucosaminyldiphosphodolichol N-acetylglucosaminyltransferase)

The same reaction in each source database:
- BiGG GLCNACT_cho (UDP-GlcNAc:N-acetyl-D-glucosaminyl diphosphodolichol N-acetyl-D-glucosaminyltransferase): H+ + UDP C9H11N2O12P2 + N,N'-Diacetylchitobiosyldiphosphodolichol = UDP-N-acetyl-D-glucosamine + N-Acetyl-D-glucosaminyldiphosphodolichol
